epigallocatechin gallate (part 2 of 2)
Rattus norvegicus, Comparative Toxicogenomics Database, MeSH C045651

- epigallocatechin gallate inhibits the reaction [[1,2-Dimethylhydrazine affects glutathione metabolic process] which results in decreased abundance of Glutathione], in Colon (PMID 33754881)
- epigallocatechin gallate inhibits the reaction [[Acrylamide affects glutathione metabolic process] which results in decreased abundance of Glutathione], in PC12 Cells (PMID 27920337)
- epigallocatechin gallate inhibits the reaction [Cisplatin results in increased glutathione metabolic process], in Kidney (PMID 25382014)
- epigallocatechin gallate inhibits the reaction [[Cisplatin results in increased glutathione metabolic process] which results in decreased abundance of Glutathione], in Kidney (PMID 25382014)
- epigallocatechin gallate inhibits the reaction [[Ethanol affects glutathione metabolic process] which results in decreased abundance of Glutathione], in Liver (PMID 20020850)
- epigallocatechin gallate inhibits the reaction [[Ethanol affects glutathione metabolic process] which results in decreased abundance of Glutathione], in Plasma (PMID 20020850)
- epigallocatechin gallate affects the reaction [Doxorubicin affects glutathione peroxidase activity], in Myocytes, Cardiac (PMID 20666448)
- [epigallocatechin gallate co-treated with coenzyme Q10] inhibits the reaction [Cisplatin results in decreased glutathione peroxidase activity], in Liver, Mitochondria (PMID 33393703)
- epigallocatechin gallate inhibits the reaction [1,2-Dimethylhydrazine results in decreased glutathione peroxidase activity], in Colon (PMID 33754881)
- epigallocatechin gallate inhibits the reaction [Ethanol results in decreased glutathione peroxidase activity], in Liver (PMID 20020850)
- epigallocatechin gallate inhibits the reaction [Morphine results in decreased glutathione peroxidase activity], in Hippocampus (PMID 32129083)
- [candesartan co-treated with epigallocatechin gallate] inhibits the reaction [Gentamicins results in decreased glutathione transferase activity], in Kidney (PMID 30368989)
- epigallocatechin gallate inhibits the reaction [1,2-Dimethylhydrazine results in decreased glutathione transferase activity], in Colon (PMID 33754881)
- epigallocatechin gallate inhibits the reaction [Gentamicins results in decreased glutathione transferase activity], in Kidney (PMID 30368989)
- [candesartan co-treated with epigallocatechin gallate] inhibits the reaction [Gentamicins results in increased inflammatory response], in Kidney (PMID 30368989)
- epigallocatechin gallate inhibits the reaction [Gentamicins results in increased inflammatory response], in Kidney (PMID 30368989)
- epigallocatechin gallate affects the reaction [Doxorubicin affects lactate dehydrogenase activity], in Myocytes, Cardiac (PMID 20666448)
- epigallocatechin gallate inhibits the reaction [[Ethanol affects L-ascorbic acid metabolic process] which results in decreased abundance of Ascorbic Acid], in Liver (PMID 20020850)
- epigallocatechin gallate inhibits the reaction [[Ethanol affects L-ascorbic acid metabolic process] which results in decreased abundance of Ascorbic Acid], in Plasma (PMID 20020850)
- [epigallocatechin gallate co-treated with coenzyme Q10] inhibits the reaction [Cisplatin results in increased L-aspartate:2-oxoglutarate aminotransferase activity], in Serum (PMID 33393703)
- epigallocatechin gallate inhibits the reaction [1,2-Dimethylhydrazine results in increased leukocyte migration involved in inflammatory response], in Colon (PMID 33754881)
- [candesartan co-treated with epigallocatechin gallate] inhibits the reaction [[Gentamicins results in increased lipid catabolic process] which results in increased abundance of Malondialdehyde], in Kidney (PMID 30368989)
- [epigallocatechin gallate co-treated with coenzyme Q10] inhibits the reaction [[Cisplatin affects lipid catabolic process] which results in increased abundance of Malondialdehyde], in Liver, Mitochondria (PMID 33393703)
- epigallocatechin gallate inhibits the reaction [[Gentamicins results in increased lipid catabolic process] which results in increased abundance of Malondialdehyde], in Kidney (PMID 30368989)
- epigallocatechin gallate analog inhibits the reaction [Dietary Fats results in increased lipid droplet formation], in Adipose Tissue, White (PMID 39577827)
- epigallocatechin gallate results in increased lipid droplet formation, in Liver, Epithelial Cells, Cell Line, Tumor (PMID 16227197)
- [epigallocatechin gallate results in increased lipid droplet formation] which results in decreased very-low-density lipoprotein particle assembly, in Liver, Epithelial Cells, Cell Line, Tumor (PMID 16227197)
- [epigallocatechin gallate co-treated with coenzyme Q10] inhibits the reaction [Cisplatin results in increased lipid oxidation], in Kidney (PMID 25382014)
- [epigallocatechin gallate co-treated with coenzyme Q10] inhibits the reaction [[Cisplatin results in increased lipid oxidation] which results in increased abundance of Malondialdehyde], in Kidney (PMID 25382014)
- epigallocatechin gallate inhibits the reaction [[1,2-Dimethylhydrazine results in increased lipid oxidation] which results in increased abundance of Malondialdehyde], in Colon (PMID 33754881)
- epigallocatechin gallate inhibits the reaction [Cisplatin results in increased lipid oxidation], in Kidney (PMID 25382014)
- epigallocatechin gallate inhibits the reaction [[Cisplatin results in increased lipid oxidation] which results in increased abundance of Malondialdehyde], in Kidney (PMID 25382014)
- epigallocatechin gallate inhibits the reaction [[Ethanol results in increased lipid oxidation] which results in increased abundance of Lipid Peroxides], in Liver (PMID 20020850)
- epigallocatechin gallate inhibits the reaction [[Ethanol results in increased lipid oxidation] which results in increased abundance of Lipid Peroxides], in Plasma (PMID 20020850)
- epigallocatechin gallate inhibits the reaction [[Ethanol results in increased lipid oxidation] which results in increased abundance of Thiobarbituric Acid Reactive Substances], in Liver (PMID 20020850)
- epigallocatechin gallate inhibits the reaction [[Ethanol results in increased lipid oxidation] which results in increased abundance of Thiobarbituric Acid Reactive Substances], in Plasma (PMID 20020850)
- epigallocatechin gallate inhibits the reaction [lead acetate results in increased lipid oxidation], in Testis (PMID 31054310)
- epigallocatechin gallate inhibits the reaction [[lead acetate results in increased lipid oxidation] which results in increased abundance of Malondialdehyde], in Testis (PMID 31054310)
- epigallocatechin gallate promotes the reaction [Sulindac inhibits the reaction [1,2-Dimethylhydrazine results in increased lipid oxidation]], in Serum (PMID 29999212)
- epigallocatechin gallate promotes the reaction [Sulindac inhibits the reaction [1,2-Dimethylhydrazine results in increased lipid oxidation]], in Colon (PMID 29999212)
- epigallocatechin gallate promotes the reaction [Sulindac inhibits the reaction [[1,2-Dimethylhydrazine results in increased lipid oxidation] which results in increased abundance of Thiobarbituric Acid Reactive Substances]], in Serum (PMID 29999212)
- epigallocatechin gallate promotes the reaction [Sulindac inhibits the reaction [[1,2-Dimethylhydrazine results in increased lipid oxidation] which results in increased abundance of Thiobarbituric Acid Reactive Substances]], in Colon (PMID 29999212)
- epigallocatechin gallate results in decreased lipid oxidation, in Testis (PMID 31054310)
- [epigallocatechin gallate results in decreased lipid oxidation] which results in decreased abundance of Malondialdehyde, in Testis (PMID 31054310)
- epigallocatechin gallate inhibits the reaction [[Acrylamide affects membrane lipid catabolic process] which results in increased abundance of Malondialdehyde], in PC12 Cells (PMID 27920337)
- epigallocatechin gallate inhibits the reaction [Morphine affects memory] (PMID 32129083)
- [epigallocatechin gallate co-treated with coenzyme Q10] inhibits the reaction [Cisplatin results in increased mitochondrial depolarization], in Liver, Mitochondrial Membranes (PMID 33393703)
- [epigallocatechin gallate co-treated with coenzyme Q10] inhibits the reaction [Cisplatin results in decreased NADH dehydrogenase (ubiquinone) activity], in Liver, Mitochondria (PMID 33393703)
- [candesartan co-treated with epigallocatechin gallate] inhibits the reaction [Gentamicins results in increased necrotic cell death], in Kidney (PMID 30368989)
- [epigallocatechin gallate co-treated with coenzyme Q10] inhibits the reaction [Cisplatin results in increased necrotic cell death], in Hepatocytes (PMID 33393703)
- epigallocatechin gallate inhibits the reaction [Gentamicins results in increased necrotic cell death], in Kidney (PMID 30368989)
- [Tea results in increased abundance of epigallocatechin gallate] inhibits the reaction [Histamine results in increased negative regulation of catalase activity], in Brain (PMID 39322001)
- epigallocatechin gallate inhibits the reaction [lead acetate results in increased negative regulation of estradiol secretion], in Serum (PMID 31054310)
- epigallocatechin gallate inhibits the reaction [ochratoxin A results in increased negative regulation of glutathione biosynthetic process], in Kidney (PMID 39299375)
- [Tea results in increased abundance of epigallocatechin gallate] inhibits the reaction [Histamine results in increased negative regulation of glutathione biosynthetic process], in Brain (PMID 39322001)
- epigallocatechin gallate inhibits the reaction [lead acetate results in increased negative regulation of glutathione peroxidase activity], in Testis (PMID 31054310)
- epigallocatechin gallate inhibits the reaction [Oxygen deficiency results in increased negative regulation of mitochondrial fusion], in Pulmonary Artery, Muscle, Smooth, Vascular, Myocytes, Smooth Muscle (PMID 28478070)
- MFN2 protein promotes the reaction [epigallocatechin gallate inhibits the reaction [Oxygen deficiency results in increased negative regulation of mitochondrial fusion]], in Pulmonary Artery, Muscle, Smooth, Vascular, Myocytes, Smooth Muscle, Cells, Cultured (PMID 28478070)
- epigallocatechin gallate inhibits the reaction [Acrylamide results in increased negative regulation of mitochondrial membrane potential], in PC12 Cells (PMID 27920337)
- epigallocatechin gallate inhibits the reaction [lead acetate results in increased negative regulation of organ growth], in Testis (PMID 31054310)
- epigallocatechin gallate inhibits the reaction [lead acetate results in increased negative regulation of organ growth], in Seminal Vesicles (PMID 31054310)
- epigallocatechin gallate inhibits the reaction [Acrylamide results in increased negative regulation of superoxide dismutase activity], in PC12 Cells (PMID 27920337)
- epigallocatechin gallate inhibits the reaction [lead acetate results in increased negative regulation of superoxide dismutase activity], in Testis (PMID 31054310)
- epigallocatechin gallate inhibits the reaction [ochratoxin A results in increased negative regulation of superoxide dismutase activity], in Kidney (PMID 39299375)
- epigallocatechin gallate inhibits the reaction [lead acetate results in increased negative regulation of testosterone secretion], in Serum (PMID 31054310)
- [epigallocatechin gallate co-treated with coenzyme Q10] inhibits the reaction [[Cisplatin affects nitric oxide metabolic process] which results in increased abundance of Nitric Oxide], in Liver, Cytosol (PMID 33393703)
- [epigallocatechin gallate co-treated with coenzyme Q10] inhibits the reaction [[Cisplatin affects nitric oxide metabolic process] which results in increased abundance of Nitric Oxide], in Liver, Mitochondria (PMID 33393703)
- epigallocatechin gallate results in decreased norepinephrine biosynthetic process, in Paraventricular Hypothalamic Nucleus (PMID 27659729)
- epigallocatechin gallate inhibits the reaction [Acrylamide results in increased positive regulation of apoptotic DNA fragmentation], in Cerebral Cortex (PMID 28056603)
- epigallocatechin gallate inhibits the reaction [Acrylamide results in increased positive regulation of apoptotic process], in Cerebral Cortex (PMID 28056603)
- epigallocatechin gallate analog inhibits the reaction [Dietary Fats results in increased positive regulation of cell size], in Adipose Tissue, White (PMID 39577827)
- epigallocatechin gallate promotes the reaction [Sulindac inhibits the reaction [1,2-Dimethylhydrazine results in increased positive regulation of cellular extravasation]], in Colon, Leukocytes (PMID 29999212)
- epigallocatechin gallate inhibits the reaction [Oxygen deficiency results in increased positive regulation of collagen biosynthetic process], in Pulmonary Artery, Muscle, Smooth, Vascular, Myocytes, Smooth Muscle (PMID 28478070)
- [epigallocatechin gallate co-treated with coenzyme Q10] inhibits the reaction [Cisplatin results in decreased positive regulation of glutathione peroxidase activity], in Kidney (PMID 25382014)
- epigallocatechin gallate inhibits the reaction [Cisplatin results in decreased positive regulation of glutathione peroxidase activity], in Kidney (PMID 25382014)
- epigallocatechin gallate results in increased positive regulation of glutathione peroxidase activity, in Testis (PMID 31054310)
- [Taurine co-treated with epigallocatechin gallate co-treated with Genistein] inhibits the reaction [Carbon Tetrachloride results in decreased positive regulation of glutathione peroxidase activity], in Liver (PMID 25448286)
- epigallocatechin gallate results in decreased positive regulation of heart rate, in Heart (PMID 27659729)
- epigallocatechin gallate inhibits the reaction [ochratoxin A results in increased positive regulation of lipid catabolic process], in Kidney (PMID 39299375)
- [Tea results in increased abundance of epigallocatechin gallate] inhibits the reaction [Histamine results in increased positive regulation of lipid catabolic process], in Brain (PMID 39322001)
- epigallocatechin gallate inhibits the reaction [Oxygen deficiency results in increased positive regulation of mitochondrial fission], in Pulmonary Artery, Muscle, Smooth, Vascular, Myocytes, Smooth Muscle (PMID 28478070)
- epigallocatechin gallate inhibits the reaction [ochratoxin A results in increased positive regulation of necrotic cell death], in Kidney (PMID 39299375)
- epigallocatechin gallate promotes the reaction [Sulindac inhibits the reaction [1,2-Dimethylhydrazine results in increased positive regulation of nitric oxide biosynthetic process]], in Colon (PMID 29999212)
- epigallocatechin gallate results in decreased positive regulation of norepinephrine secretion, in Plasma (PMID 27659729)
- epigallocatechin gallate results in increased positive regulation of organ growth, in Testis (PMID 31054310)
- epigallocatechin gallate results in increased positive regulation of organ growth, in Seminal Vesicles (PMID 31054310)
- epigallocatechin gallate inhibits the reaction [ochratoxin A results in increased positive regulation of pyroptosis], in Kidney (PMID 39299375)
- epigallocatechin gallate inhibits the reaction [Acrylamide results in increased positive regulation of reactive oxygen species biosynthetic process], in Cerebral Cortex (PMID 28056603)
- epigallocatechin gallate inhibits the reaction [Acrylamide results in increased positive regulation of reactive oxygen species biosynthetic process], in PC12 Cells (PMID 27920337)
- epigallocatechin gallate inhibits the reaction [Acrylamide results in increased positive regulation of release of cytochrome c from mitochondria], in PC12 Cells (PMID 27920337)
- epigallocatechin gallate results in increased positive regulation of response to drug, in Colon (PMID 29999212)
- [epigallocatechin gallate results in increased positive regulation of response to drug] which results in increased susceptibility to Sulindac, in Colon (PMID 29999212)
- epigallocatechin gallate inhibits the reaction [Oxygen deficiency results in increased positive regulation of smooth muscle cell proliferation], in Pulmonary Artery, Muscle, Smooth, Vascular, Myocytes, Smooth Muscle (PMID 28478070)
- MFN2 protein promotes the reaction [epigallocatechin gallate inhibits the reaction [Oxygen deficiency results in increased positive regulation of smooth muscle cell proliferation]], in Pulmonary Artery, Muscle, Smooth, Vascular, Myocytes, Smooth Muscle, Cells, Cultured (PMID 28478070)
- epigallocatechin gallate results in decreased positive regulation of superoxide anion generation, in Paraventricular Hypothalamic Nucleus (PMID 27659729)
- [epigallocatechin gallate co-treated with coenzyme Q10] inhibits the reaction [Cisplatin results in decreased positive regulation of superoxide dismutase activity], in Kidney (PMID 25382014)
- epigallocatechin gallate inhibits the reaction [Cisplatin results in decreased positive regulation of superoxide dismutase activity], in Kidney (PMID 25382014)
- epigallocatechin gallate results in increased positive regulation of superoxide dismutase activity, in Testis (PMID 31054310)
- [Taurine co-treated with epigallocatechin gallate co-treated with Genistein] inhibits the reaction [Carbon Tetrachloride results in decreased positive regulation of superoxide dismutase activity], in Liver (PMID 25448286)
- epigallocatechin gallate inhibits the reaction [[Ethanol results in increased protein modification process] which results in increased abundance of 3-nitrotyrosine], in Liver (PMID 20020850)
- epigallocatechin gallate inhibits the reaction [[Ethanol results in increased protein modification process] which results in increased abundance of 4-hydroxy-2-nonenal], in Liver (PMID 20020850)
- epigallocatechin gallate inhibits the reaction [[Ethanol results in increased protein modification process] which results in increased abundance of Dinitrophenols], in Liver (PMID 20020850)
- [epigallocatechin gallate co-treated with coenzyme Q10] inhibits the reaction [Cisplatin results in increased protein oxidation], in Liver, Mitochondria (PMID 33393703)
- epigallocatechin gallate inhibits the reaction [Ethanol results in increased protein oxidation], in Liver (PMID 20020850)
- epigallocatechin gallate results in decreased proton-transporting ATPase activity, rotational mechanism, in Brain, Mitochondria (PMID 10882397)
- epigallocatechin gallate affects the reaction [Doxorubicin affects reactive oxygen species metabolic process], in Myocytes, Cardiac (PMID 20666448)
- [epigallocatechin gallate co-treated with coenzyme Q10] inhibits the reaction [[Cisplatin affects reactive oxygen species metabolic process] which results in increased abundance of Reactive Oxygen Species], in Liver, Cytosol (PMID 33393703)
- [epigallocatechin gallate co-treated with coenzyme Q10] inhibits the reaction [[Cisplatin affects reactive oxygen species metabolic process] which results in increased abundance of Reactive Oxygen Species], in Liver, Mitochondria (PMID 33393703)
- epigallocatechin gallate affects regulation of brain-derived neurotrophic factor receptor signaling pathway, in Neurons, Cells, Cultured (PMID 22886603)
- [epigallocatechin gallate co-treated with coenzyme Q10] inhibits the reaction [Cisplatin results in increased release of cytochrome c from mitochondria], in Liver, Mitochondria (PMID 33393703)
- epigallocatechin gallate results in decreased response to hypoxia, in Pulmonary Artery, Muscle, Smooth, Vascular, Myocytes, Smooth Muscle (PMID 28478070)
- epigallocatechin gallate results in increased spermatogenesis, in Semen (PMID 31054310)
- [epigallocatechin gallate co-treated with coenzyme Q10] inhibits the reaction [Cisplatin results in decreased succinate dehydrogenase (ubiquinone) activity], in Liver, Mitochondria (PMID 33393703)
- [candesartan co-treated with epigallocatechin gallate] inhibits the reaction [Gentamicins results in decreased superoxide dismutase activity], in Kidney (PMID 30368989)
- [epigallocatechin gallate co-treated with coenzyme Q10] inhibits the reaction [Cisplatin results in decreased superoxide dismutase activity], in Liver, Mitochondria (PMID 33393703)
- epigallocatechin gallate inhibits the reaction [1,2-Dimethylhydrazine results in decreased superoxide dismutase activity], in Colon (PMID 33754881)
- epigallocatechin gallate inhibits the reaction [Ethanol results in decreased superoxide dismutase activity], in Liver (PMID 20020850)
- epigallocatechin gallate inhibits the reaction [Gentamicins results in decreased superoxide dismutase activity], in Kidney (PMID 30368989)
- epigallocatechin gallate inhibits the reaction [Morphine results in decreased superoxide dismutase activity], in Hippocampus (PMID 32129083)
- epigallocatechin gallate analog inhibits the reaction [[Dietary Fats results in increased triglyceride metabolic process] which results in increased abundance of Triglycerides], in Serum (PMID 39577827)
- epigallocatechin gallate analog inhibits the reaction [[Dietary Fats results in increased triglyceride metabolic process] which results in increased abundance of Triglycerides], in Feces (PMID 39577827)
- epigallocatechin gallate analog inhibits the reaction [[Dietary Fats results in increased triglyceride metabolic process] which results in increased abundance of Triglycerides], in Adipose Tissue, White (PMID 39577827)
- epigallocatechin gallate results in decreased triglyceride mobilization, in Liver, Epithelial Cells, Cell Line, Tumor (PMID 16227197)
- [epigallocatechin gallate co-treated with coenzyme Q10] inhibits the reaction [Cisplatin results in decreased ubiquinol-cytochrome-c reductase activity], in Liver, Mitochondria (PMID 33393703)
- epigallocatechin gallate inhibits the reaction [Phenylephrine results in increased vasoconstriction], in Aorta (PMID 11501167)
- epigallocatechin gallate inhibits the reaction [[Ethanol affects vitamin E metabolic process] which results in decreased abundance of alpha-Tocopherol], in Liver (PMID 20020850)
- epigallocatechin gallate inhibits the reaction [[Ethanol affects vitamin E metabolic process] which results in decreased abundance of alpha-Tocopherol], in Plasma (PMID 20020850)
- epigallocatechin gallate analog inhibits the reaction [Dietary Fats results in increased white fat cell proliferation], in Epididymis, Adipose Tissue, White (PMID 39577827)
- epigallocatechin gallate analog inhibits the reaction [Dietary Fats results in increased white fat cell proliferation], in Mesentery, Adipose Tissue, White (PMID 39577827)
- epigallocatechin gallate analog inhibits the reaction [[Dietary Fats results in increased white fat cell proliferation] which results in decreased expression of PPARGC1A protein], in Epididymis, Adipose Tissue, White (PMID 39577827)
- epigallocatechin gallate analog inhibits the reaction [[Dietary Fats results in increased white fat cell proliferation] which results in decreased expression of SIRT1 protein], in Epididymis, Adipose Tissue, White (PMID 39577827)
- [epigallocatechin gallate co-treated with coenzyme Q10] inhibits the reaction [Cisplatin results in decreased zinc ion homeostasis], in Kidney (PMID 25382014)
- [epigallocatechin gallate co-treated with coenzyme Q10] inhibits the reaction [[Cisplatin results in decreased zinc ion homeostasis] which results in decreased abundance of Zinc], in Kidney (PMID 25382014)
- epigallocatechin gallate inhibits the reaction [Cisplatin results in decreased zinc ion homeostasis], in Kidney (PMID 25382014)
- epigallocatechin gallate inhibits the reaction [[Cisplatin results in decreased zinc ion homeostasis] which results in decreased abundance of Zinc], in Kidney (PMID 25382014)
